MNXR114022: propane,NADH:oxygen oxidoreductase (2-hydroxylating)

Reaction: NADH + H(+) + O2 + propane = propan-2-ol + NAD(+) + H2O
Mass and charge balanced.
Compounds:
- NADH (MNXM10; chebi:57945), C21H27N7O14P2, charge -2, SMILES NC(=O)C1=CN([C@@H]2O[C@H](COP(=O)([O-])OP(=O)([O-])OC[C@H]3O[C@@H](N4C=NC5=C4N=CN=C5N)[C@H](O)[C@@H]3O)[C@@H](O)[C@H]2O)C=CC1
- H(+) (MNXM1; mnx:PROTON), H, charge 1, SMILES [H+]
- O2 (MNXM735438; chebi:15379), O2, charge 0, SMILES O=O
- propane (MNXM78182; chebi:32879), C3H8, charge 0, SMILES CCC
- propan-2-ol (MNXM3085; chebi:17824), C3H8O, charge 0, SMILES CC(C)O
- NAD(+) (MNXM8; chebi:57540), C21H26N7O14P2, charge -1, SMILES NC(=O)C1=CC=C[N+]([C@@H]2O[C@H](COP(=O)([O-])OP(=O)([O-])OC[C@H]3O[C@@H](N4C=NC5=C4N=CN=C5N)[C@H](O)[C@@H]3O)[C@@H](O)[C@H]2O)=C1
- H2O (WATER; mnx:WATER), H2O, charge 0, SMILES [H]O[H]
EC numbers: 1.14.13.227 (propane 2-monooxygenase)

The same reaction in each source database:
- KEGG R10702 (propane,NADH:oxygen oxidoreductase (2-hydroxylating)): Propane + NADH + H+ + Oxygen <=> Propan-2-ol + NAD+ + H2O
- MetaCyc RXN-17568: propane + dioxygen + NADH + H+ => propan-2-ol + NAD+ + H2O
- Rhea 49992: propane + NADH + O2 + H(+) = propan-2-ol + NAD(+) + H2O
- ModelSEED rxn40441 (propane,NADH:oxygen oxidoreductase): NADH + O2 + H+ + Propane = H2O + NAD + 2-Propanol
